25 reactions in ModelSEED biochemistry, ordered through shared intermediates.

1. ATP:UDP phosphotransferase (rxn00117): ATP + UDP <=> ADP + UTP. EC 2.7.4.6; dG'0 -0.0 +/- 0.1 kcal/mol (openTECR)
2. UTP:L-glutamine amido-ligase (ADP-forming) (rxn00412): H2O + ATP + L-Glutamine + UTP <=> ADP + Phosphate + L-Glutamate + CTP + 2 H+. EC 6.3.4.2; dG'0 -5.6 +/- 0.7 kcal/mol (eQuilibrator)
3. CTP phosphohydrolase (rxn00408): H2O + CTP => Phosphate + H+ + CDP. EC 3.6.1.15, 3.6.1.5; dG'0 -6.7 +/- 1.5 kcal/mol (dGPredictor)
4. hydrogen-carbonate:L-glutamine amido-ligase (ADP-forming, carbamate-phosphorylating) (rxn00414): H2O + 2 ATP + L-Glutamine + H2CO3 <=> 2 ADP + Phosphate + L-Glutamate + 2 H+ + Carbamoylphosphate. EC 6.3.5.5; dG'0 -4.0 +/- 2.0 kcal/mol (dGPredictor)
5. carbamoyl-phosphate:L-aspartate carbamoyltransferase (rxn01018): L-Aspartate + Carbamoylphosphate <=> Phosphate + H+ + N-Carbamoyl-L-aspartate. EC 2.1.3.2; dG'0 -5.2 +/- 0.0 kcal/mol (openTECR)
6. (S)-dihydroorotate amidohydrolase (rxn01465): H2O + S-Dihydroorotate <=> H+ + N-Carbamoyl-L-aspartate. EC 3.5.2.3; dG'0 -1.1 +/- 0.5 kcal/mol (openTECR)
7. orotidine-5'-phosphate carboxy-lyase (UMP-forming) (rxn00710): H+ + Orotidylic acid => CO2 + UMP. EC 4.1.1.23
8. ATP:UMP phosphotransferase (rxn00119): ATP + UMP <=> ADP + UDP. EC 2.7.4.14, 2.7.4.22, 2.7.4.4; dG'0 -0.5 +/- 1.5 kcal/mol (dGPredictor)
9. Orotidine-5'-phosphate:diphosphate phospho-alpha-D-ribosyl-transferase (rxn01362): PPi + Orotidylic acid <=> PRPP + Orotate. EC 2.4.2.10; dG'0 -1.3 +/- 0.6 kcal/mol (openTECR)
10. (S)-dihydroorotate:quinone oxidoreductase (rxn36696): S-Dihydroorotate + Vitamin K1 <=> Orotate + Phytonadiol. EC 1.3.5.2
11. (S)-dihydroorotate:quinone oxidoreductase (rxn36697): S-Dihydroorotate + 2-Demethylmenaquinone 8 <=> Orotate + 2-Demethylmenaquinol 8. EC 1.3.5.2
12. ATP:dCDP phosphotransferase (rxn01673): ATP + dCDP <=> ADP + dCTP. EC 2.7.4.6; dG'0 -0.3 +/- 1.5 kcal/mol (dGPredictor)
13. ATP:dUDP phosphotransferase (rxn01678): ATP + dUDP <=> ADP + dUTP. EC 2.7.4.6; dG'0 -0.3 +/- 1.5 kcal/mol (dGPredictor)
14. dUTP nucleotidohydrolase (rxn01519): H2O + dUTP => PPi + H+ + dUMP. EC 3.6.1.19, 3.6.1.23; dG'0 -9.5 +/- 1.6 kcal/mol (dGPredictor)
15. 5,10-Methylenetetrahydrofolate:dUMP C-methyltransferase (rxn01520): 5-10-Methylenetetrahydrofolate + dUMP => dTMP + Dihydrofolate. EC 2.1.1.45
16. ATP:dTMP phosphotransferase (rxn01513): ATP + dTMP <=> ADP + dTDP. EC 2.7.4.12, 2.7.4.13, 2.7.4.9; dG'0 -0.2 +/- 0.0 kcal/mol (openTECR)
17. ATP:dTDP phosphotransferase (rxn01512): ATP + dTDP <=> ADP + TTP. EC 2.7.4.6; dG'0 -0.3 +/- 1.5 kcal/mol (dGPredictor)
18. (S)-dihydroorotate:quinone oxidoreductase (rxn08335): S-Dihydroorotate + Ubiquinone-8 => Orotate + Ubiquinol-8. EC 1.3.3.1, 1.3.5.2
19. CDPREDUCT-RXN.c (rxn19277): H2O + dCDP + Ox-Thioredoxin <=> CDP + Red-Thioredoxin. EC 1.17.4.1
20. (S)-dihydroorotate:quinone oxidoreductase (rxn19489): S-Dihydroorotate + ETR-Quinones <=> Orotate + ETR-Quinols. EC 1.3.5.2
21. UDPREDUCT-RXN.c (rxn27415): H2O + dUDP + Ox-Thioredoxin <=> UDP + Red-Thioredoxin. EC 1.17.4.1
22. (S)-dihydroorotate:quinone oxidoreductase (rxn36698): S-Dihydroorotate + Ubiquinone-9 => Orotate + ubiquinol(9). EC 1.3.5.2
23. (S)-dihydroorotate:quinone oxidoreductase (rxn36699): S-Dihydroorotate + Ubidecarenone => Orotate + ubiquinol(10). EC 1.3.5.2
24. unnamed reaction (rxn46468): Phosphate + H+ => L-Aspartate + Carbamoylphosphate. EC 2.1.3.2
25. unnamed reaction (rxn47426): dUMP + METHYLENE-THF-GLU-N <=> dTMP + DIHYDROFOLATE-GLU-N. EC 2.1.1.45

These steps belong to the MetaCyc pathway superpathway of pyrimidine deoxyribonucleotides de novo biosynthesis.
Classes: Pyrimidine Deoxyribonucleotide De Novo Biosynthesis; Pyrimidine Nucleotide De Novo Biosynthesis; 2'-Deoxyribonucleotide Biosynthesis; Pyrimidine Nucleotide Biosynthesis; Nucleoside and Nucleotide Biosynthesis
Contains: pyrimidine deoxyribonucleotides de novo biosynthesis I; superpathway of pyrimidine ribonucleotides de novo biosynthesis; UMP biosynthesis I; UTP and CTP de novo biosynthesis